Possible Homo sapiens genes, matched automatically to the figure's text: IL10, EPS8, IRAK1, IRAK4, MYD88

Caption: BTB restructuring and spermiation are coordinated by IL-1α during spermatogenesis. In stages VI and VII of the seminiferous epithelial cycle (left panel), an intact BTB and apical ES are associated with hexagonally packed actin bundles. A surge in IL-1α at stage VIII (right panel) is believed to play a role in BTB restructuring and apical ES disassembly. IL-1 signaling (green arrows) may contribute to the (i) remodeling of actin bundles into a branched network by mislocalizing Eps8 and increasing Arp2/3 activity; (ii) disassembly and/or endocytosis of BTB junctional complexes, which possibly involves the p38 MAP kinase pathway; (iii) inhibition of BTB protein degradation; and (iv) disassembly of Sertoli–germ cell adhesion, which possibly involves the ERK pathway. These effects, together with testosterone, which is known to promote the recycling of BTB proteins, result in the simultaneous disassembly of the “old” BTB and the assembly of a “new” BTB. Thus, BTB integrity is maintained while preleptotene spermatocytes enter the adluminal compartment with spermiation occurring at the opposite end of the seminiferous epithelium
Paper: The biology of interleukin-1: emerging concepts in the regulation of the actin cytoskeleton and cell junction dynamics. Pearl P. Y. Lie, et al. Cell Mol Life Sci. ;69(4):487-500. PMC3297025, F2
Pathway figure: BTB restructuring and spermiation are coordinated by IL-1A during spermatogenesis
